Organism: Cereibacter sphaeroides (strain ATCC 17023 / DSM 158 / JCM 6121 / CCUG 31486 / LMG 2827 / NBRC 12203 / NCIMB 8253 / ATH 2.4.1.) (Rhodobacter sphaeroides)

Member: Phosphate acyltransferase, gene plsX (RHOS4_12020), UniProt Q3J364, EC 2.3.1.274
  a fatty acyl-[ACP] + phosphate = an acyl phosphate + holo-[ACP] [RHEA:42292]
  Location: Cytoplasm
  Function: Catalyzes the reversible formation of acyl-phosphate (acyl-PO(4)) from acyl-[acyl-carrier-protein] (acyl-ACP). This enzyme utilizes acyl-ACP as fatty acyl donor, but not acyl-CoA.
  Evidence for the pathway: by sequence model
Member: Glycerol-3-phosphate acyltransferase, gene plsY (RHOS4_26190), UniProt Q3IZ47, EC 2.3.1.275
  an acyl phosphate + sn-glycerol 3-phosphate = a 1-acyl-sn-glycero-3-phosphate + phosphate [RHEA:34075]
  Location: Cell inner membrane; Multi-pass membrane protein
  Evidence for the pathway: by sequence model

Pathway: phospholipid metabolism (lipid metabolism) in Cereibacter sphaeroides (strain ATCC 17023 / DSM 158 / JCM 6121 / CCUG 31486 / LMG 2827 / NBRC 12203 / NCIMB 8253 / ATH 2.4.1.) (Rhodobacter sphaeroides).
